Reaction: 7-Chloro-L-tryptophan + Oxygen <=> Monodechloroaminopyrrolnitrin + CO2 + 2 H2O
KEGG reaction R11105

Equation:
7-Chloro-L-tryptophan + Oxygen <=> Monodechloroaminopyrrolnitrin + CO2 + 2 H2O

Compounds:
H2O (C00001, H2O)
Oxygen (C00007, O2)
CO2 (C00011, CO2)
7-Chloro-L-tryptophan (C19687, C11H11ClN2O2)
Monodechloroaminopyrrolnitrin (C21110, C10H9ClN2)

Substrate-product pairs:
7-Chloro-L-tryptophan / Monodechloroaminopyrrolnitrin (RC03359)

Pathways:
Staurosporine biosynthesis (map00404)
Metabolic pathways (map01100)
Biosynthesis of secondary metabolites (map01110)

Modules:
Pyrrolnitrin biosynthesis, tryptophan => pyrrolnitrin (M00790)

Orthologs:
monodechloroaminopyrrolnitrin synthase (prnB, K19981)

Comment:
incomplete reaction (unidentified donor)

Cross-references:
RHEA: 50955
